Organism: Homo sapiens

Regulation collected from pathway and interaction resources:
Binding partners, no direction known: CCDC85B [HPRD, SPIKE; PMID 16189514]; LURAP1 [HINT, HPRD, SPIKE; PMID 33961781, 16189514, 17145710]; TEX9 [HINT, HPRD, IntAct, SPIKE; PMID 33961781, 16189514, 17145710]

Intercellular roles and location: intracellular, secreted

Target: CCDC112
Identifier: Q8NEF3
Protein name: Coiled-coil domain-containing protein 112